MORC4: innate immunity interactions
Curated in InnateDB. Organism: Homo sapiens.

- MORC4 physically associates with STAT3 (physical association). pull down, epithelial cell, embryonic kidney cell line, PMID 21988832